Organism: Herminiimonas arsenicoxydans

Sub-pathway: 5-aminolevulinate from L-glutamyl-tRNA(Glu)
Step 1 of 2: Glutamyl-tRNA reductase, gene hemA (HEAR0186), UniProt A4G1N3, EC 1.2.1.70
  (S)-4-amino-5-oxopentanoate + tRNA(Glu) + NADP(+) = L-glutamyl-tRNA(Glu) + NADPH + H(+) [RHEA:12344]
  Evidence for the pathway: by sequence model
Step 2 of 2: Glutamate-1-semialdehyde 2,1-aminomutase, gene hemL (HEAR2750), UniProt A4G8N0, EC 5.4.3.8
  (S)-4-amino-5-oxopentanoate = 5-aminolevulinate [RHEA:14265]
  Cofactors: pyridoxal 5'-phosphate
  Location: Cytoplasm
  Evidence for the pathway: by sequence model

Sub-pathway: coproporphyrinogen-III from 5-aminolevulinate
Step 4 of 4: Uroporphyrinogen decarboxylase, gene hemE (HEAR3386), UniProt A4GAF0, EC 4.1.1.37
  uroporphyrinogen III + 4 H(+) = coproporphyrinogen III + 4 CO2 [RHEA:19865]
  Location: Cytoplasm
  Function: Catalyzes the decarboxylation of four acetate groups of uroporphyrinogen-III to yield coproporphyrinogen-III.
  Evidence for the pathway: by sequence model

Pathway: protoporphyrin-IX biosynthesis (porphyrin-containing compound metabolism) in Herminiimonas arsenicoxydans.
